superpathway of geranylgeranyl diphosphate biosynthesis II (via MEP)

Source: MetaCyc pathway diagram

Processes:
1. D-glyceraldehyde 3-phosphate + pyruvate + H+ => 1-deoxy-D-xylulose 5-phosphate + CO2
   catalysed by: Dxs (needs or is activated by thiamine diphosphate) (inhibited by methyl-acetylphosphonate, fluoropyruvate); 1-deoxy-D-xylulose 5-phosphate synthase; Dxs
2. 1-deoxy-D-xylulose 5-phosphate + H+ + NADPH <=> MEP + NADP+
   catalysed by: 1-deoxy-D-xylulose 5-phosphate reductoisomerase [chloroplast] (inhibited by fosmidomycin [chloroplast]); Dxr (needs or is activated by Mn2+, NADPH) (inhibited by fosmidomycin); 1-deoxy-D-xylulose 5-phosphate reductoisomerase, apicoplast (needs or is activated by Mn2+ [plastid], Mg2+ [plastid]) (inhibited by fosmidomycin [plastid], FR-900098 [plastid]); 1-deoxy-D-xylulose 5-phosphate reductoisomerase; BAB2_0264
3. MEP + H+ + CTP => 4-(cytidine 5'-diphospho)-2-C-methyl-D-erythritol + diphosphate
   catalysed by: 4-diphosphocytidyl-2C-methyl-D-erythritol synthase (needs or is activated by Mn2+, Ni2+, Co2+, Ca2+, Mg2+); IspD
4. ATP + 4-(cytidine 5'-diphospho)-2-C-methyl-D-erythritol => 2-phospho-4-(cytidine 5'-diphospho)-2-C-methyl-D-erythritol + H+ + ADP
   catalysed by: IspE; 4-diphosphocytidyl-2-C-methyl-D-erythritol kinase (needs or is activated by Mg2+)
5. 2-phospho-4-(cytidine 5'-diphospho)-2-C-methyl-D-erythritol => 2-C-methyl-D-erythritol-2,4-cyclodiphosphate + CMP
   catalysed by: IspF; 2C-methyl-D-erythritol 2,4-cyclodiphosphate synthase
6. a reduced flavodoxin + 2-C-methyl-D-erythritol-2,4-cyclodiphosphate => (E)-4-hydroxy-3-methylbut-2-en-1-yl diphosphate + H2O + an oxidized flavodoxin + H+
7. (E)-4-hydroxy-3-methylbut-2-en-1-yl diphosphate + 2 H+ + 2 a reduced ferredoxin [iron-sulfur] cluster => DMAPP + 2 an oxidized ferredoxin [iron-sulfur] cluster + H2O
   catalysed by: 1-hydroxy-2-methyl-2-(E)-butenyl 4-diphosphate reductase [plastid stroma]; IspH (needs or is activated by pamidronate, Co2+, FAD) (inhibited by EDTA)
8. DMAPP <=> IPP
   catalysed by: isopentenyl-diphosphate delta-isomerase 2 [peroxisome]; Idi (needs or is activated by Zn2+, Mg2+) (inhibited by bromohydrin of isopentenyl pyrophosphate, iodoacetamide); isopentenyl-diphosphate delta-isomerase 1 [peroxisome] (needs or is activated by Mg2+ [peroxisome]); isopentenyl diphosphate isomerase; isopentenyl pyrophosphate isomerase [chromoplast]; Idi1 [cytoplasm]; Fni
9. 2 H+ + (E)-4-hydroxy-3-methylbut-2-en-1-yl diphosphate + 2 a reduced ferredoxin [iron-sulfur] cluster => H2O + IPP + 2 an oxidized ferredoxin [iron-sulfur] cluster
   catalysed by: 1-hydroxy-2-methyl-2-(E)-butenyl 4-diphosphate reductase [plastid stroma]; IspH
10. IPP + DMAPP <=> geranyl diphosphate + diphosphate
   catalysed by: stellata-2,6,19-triene synthase; GPPS (geranyl pyrophosphate synthase, small subunit, geranyl pyrophosphate synthase, large subunit) (inhibited by herbicide 14A, alendronate, zoledronate, minodronate, pamidronate, risedronate); geranylgeranyl diphosphate synthase; farnesyl pyrophosphate synthase; geranylpyrophosphate synthase [chloroplast]; geranyl diphosphate synthase; Erg20; geranyl diphosphate synthase (GPPS.SSU, GPPS.LSU); geranyl diphosphate synthase / myrcene synthase; farnesyl diphosphate synthase; ω,E,E-farnesyl diphosphate synthase / dimethylallyltranstransferase; IdsA (needs or is activated by Mg2+, Mn2+); E-farnesyl diphosphate synthase; IspA (needs or is activated by Mg2+) (inhibited by iodoacetamide)
11. IPP + geranyl diphosphate <=> diphosphate + (2E,6E)-farnesyl diphosphate
   catalysed by: Rv3398c; ω,E,E-farnesyl diphosphate synthase / dimethylallyltranstransferase; geranylgeranyl diphosphate synthase; IspA (needs or is activated by Mg2+) (inhibited by iodoacetamide); stellata-2,6,19-triene synthase; Erg20; phomopsene synthase; E-farnesyl diphosphate synthase; farnesyl diphosphate synthase; ω,E,E-farnesyl diphosphate synthase; IdsA (needs or is activated by Mn2+, Mg2+)
12. IPP + (2E,6E)-farnesyl diphosphate => GGPP + diphosphate
   catalysed by: stellata-2,6,19-triene synthase; CrtE; geranylgeranyl pyrophosphate synthase [endoplasmic reticulum]; IdsA (needs or is activated by Mn2+, Mg2+); ophiobolin F synthase; phomopsene synthase; geranylgeranyl pyrophosphate synthase; geranylgeranyl pyrophosphate synthase [mitochondrion]; fusicocca-2,10(14)-diene synthase; fusicoccadiene synthase; farnesyl diphosphate synthase; PaxG [peroxisome]; geranylgeranyl pyrophosphate synthase [chloroplast]; farnesyltranstransferase; geranylgeranyl diphosphate synthase

Identifier: PWY-5121
